BLOC1S4: pathway-derived functional interactions
Reactome functional interaction network. Organism: Homo sapiens.

BLOC1S4 is functionally linked, without direction, to [same complex, shared input] BLOC1S1, BLOC1S3, BLOC1S6, DTNBP1, NAPA, TXNDC5.